N-tetracosanoyl-4-hydroxysphinganine (cpd33635) in ModelSEED biochemistry

formula C42H85NO4, charge 0, mass 668.138; SMILES CCCCCCCCCCCCCCCCCCCCCCCC(=O)N[C@@H](CO)[C@H](O)[C@H](O)CCCCCCCCCCCCCC; InChIKey ZESJDNWGTANZCC-LFVSMIGWSA-N

Synonyms: (2S,3S,4R)-N-tetracosanoyl-2-amino-1,3,4-octadecanetriol; N-(lignoceroyl)-phytosphingosine; N-(tetracosanoyl)-4-hydroxysphinganine; N-(tetracosanoyl)phytosphingosine; N-(tetracosanoyl)-4R-hydroxysphinganine; N-[(2S,3S,4R)-1,3,4-trihydroxyoctadecan-2-yl]tetracosanamide; N-tetracosanoyl-(4R)-hydroxysphinganine; N-tetracosanoylphytosphingosine

MetaCyc CPD-16355; ChEBI 52979

Formed in:
- Phytosphingosine + Lignoceroyl-CoA <=> CoA + H+ + N-tetracosanoyl-4-hydroxysphinganine (rxn50213)
- O2 + 2 H+ + Cer(d18:0/24:0) + 2 Fe(II)-[cytochrome b5] <=> H2O + N-tetracosanoyl-4-hydroxysphinganine + 2 Fe(III)-[cytochrome b5] (rxn50223)
Consumed in:
- NADPH + O2 + H+ + N-tetracosanoyl-4-hydroxysphinganine => H2O + NADP + N-(2-hydroxytetracosanoyl)-(4R)-hydroxysphinganine (rxn50220)
- H2O + N-tetracosanoyl-4-hydroxysphinganine <=> tetracosanoate + Phytosphingosine (rxn50245)